NAADP
Mus musculus, Comparative Toxicogenomics Database, MeSH C024376

Interactions in context:
- CD38 gene mutant form inhibits the reaction [FASL protein results in increased abundance of NAADP] (PMID 20200208)
- CD38 gene mutant form inhibits the reaction [NADP promotes the reaction [FASL protein results in increased abundance of NAADP]] (PMID 20200208)
- CD38 gene mutant form promotes the reaction [Niacinamide inhibits the reaction [NADP promotes the reaction [FASL protein results in increased abundance of NAADP]]] (PMID 20200208)
- EDN1 protein results in increased metabolism of NAADP (PMID 23940720)
- NOX1 mutant form inhibits the reaction [EDN1 protein results in increased metabolism of NAADP] (PMID 23940720)
- FASL protein results in increased abundance of NAADP (PMID 20200208)
- NADP promotes the reaction [FASL protein results in increased abundance of NAADP] (PMID 20200208)
- Niacinamide inhibits the reaction [NADP promotes the reaction [FASL protein results in increased abundance of NAADP]] (PMID 20200208)

Effects on cell and tissue processes:
- NAADP results in increased acrosomal vesicle exocytosis, in Spermatozoa (PMID 24451262)
- 1-(3-((4-(2-fluorophenyl)piperazin-1-yl)methyl)-4-methoxyphenyl)-2,3,4,9-tetrahydro-1H-pyrido(3,4-b)indole-3-carboxylic acid analog affects the reaction [NAADP results in increased acrosome reaction], in Spermatozoa (PMID 24451262)
- 2-aminoethoxydiphenyl borate inhibits the reaction [NAADP results in increased acrosome reaction], in Spermatozoa (PMID 24451262)
- NAADP results in increased acrosome reaction, in Spermatozoa (PMID 24451262)
- TPCN1 protein affects the reaction [NAADP results in increased acrosome reaction], in Spermatozoa (PMID 24451262)
